MNXR156813: Exchange of HDL Hs

Reaction: High Density Lipoprotein (MNXM1093142) [side 1] = High Density Lipoprotein (MNXM1093142) [side 2]
Mass and charge balanced. Transport between compartments.

The same reaction in each source database:
- BiGG EX_hdl_hs_e (Exchange of HDL Hs): High Density Lipoprotein [model boundary] = High Density Lipoprotein [extracellular]
